Organism: Escherichia coli K-12 MG1655
EC: 3.1.-.-
General function: RNA phosphodiester bond hydrolysis, endonucleolytic
Specific function: Toxic component of a toxin-antitoxin (TA) module. A probable translation-dependent mRNA interferase. Overexpression causes cessation of cell growth and inhibits cell proliferation via inhibition of translation; this blockage is overcome by subsequent expression of antitoxin HigA. Overexpression causes cleavage of a number of mRNAs in a translation-dependent fashion, suggesting this is an mRNA interferase.

Gene Ontology
Function: endoribonuclease activity; negative regulation of translation; regulation of mRNA stability; RNA binding; RNA phosphodiester bond hydrolysis, endonucleolytic

Protein: mRNA interferase HigB (higB, b3083, UniProt P64578)